Peroxisomal D3,D2-enoyl-CoA isomerase isoform 1 variant (UniProt Q53GC8, HMDBP10994)

Organism: Homo sapiens
General function: Involved in acyl-CoA binding
Domains: ECH (PF00378), ACBP (PF00887)

Associated metabolites
Palmityl-CoA; Heptadecanoyl CoA; Stearoyl-CoA; Eicosanoyl-CoA; Acetyl-CoA; Propionyl-CoA; Butyryl-CoA; Pentanoyl-CoA; Heptanoyl-CoA; Octanoyl-CoA; Nonanoyl-CoA; Decanoyl-CoA (n-C10:0CoA); Undecanoyl-CoA; Lauroyl-CoA; Tetracosanoyl-CoA; Crotonoyl-CoA; Glutaconyl-CoA; trans-2-Hexenoyl-CoA; (2E)-Octenoyl-CoA; (2E)-Decenoyl-CoA; (2E)-Tetradecenoyl-CoA; 3Z-dodecenoyl-CoA; (2E)-Dodecenoyl-CoA; Isobutyryl-CoA; 2-Methylhexanoyl-CoA; Isovaleryl-CoA; Pristanoyl-CoA; 2-Methylbutyryl-CoA; Acrylyl-CoA; (2E)-Hexadecenoyl-CoA; trans-Octadec-2-enoyl-CoA; Hexanoyl-CoA

Gene Ontology
Function: binding; catalytic activity; lipid binding; fatty acid binding; acyl-coa binding
Process: metabolic process

References
PMID 8125298, PMID 9373149